Rnaseh2a (MGI:MGI:1916974)
GO-CAM causal activity model. Organism: Mus musculus.

Annotated activities:
- Rnaseh2a acts causally upstream of or within mismatch repair [sequence orthology: PMID 23603115]
Other statements:
- Rnaseh2a (part of ribonuclease H2 complex) [direct assay: PMID 19923215]